Relations of Homo sapiens MSMB in Comparative Toxicogenomics Database, through Pathway Commons
Pathway Commons computed the links between genes from records about chemicals. Many just mean that two genes share a chemical or a treatment in the cited papers.

MSMB has its expression controlled by AR [PMID 27473015]; EGF [PMID 24758408]; ESR1 [PMID 19059307]; ESR2 [PMID 14699072].
MSMB is affected by 17beta-estradiol [PMID 17010207, 21185374, 23019147, 24758408]; 17beta-hydroxy-5alpha-androstan-3-one [PMID 25454221, 27473015, 29556062, 33932781]; 2,3,7,8-tetrachlorodibenzodioxine [PMID 19574409]; 3-methylcholanthrene [PMID 20348232]; CGP 52608 [PMID 28238834]; Lactic Acid [PMID 30851411]; aflatoxin B1 [PMID 22100608, 27153756]; benzo[a]pyrene [PMID 21871943, 27901495]; bicalutamide [PMID 33932781]; bisphenol A [PMID 31601247]; dexamethasone [PMID 25136773]; diethylstilbestrol [PMID 17010207, 19371625]; enzalutamide [PMID 33932781]; folic acid [PMID 21867686]; genistein [PMID 19371625, 25136773]; hydrogen peroxide [PMID 20044591]; hydroxyflutamide [PMID 29556062]; isotretinoin [PMID 20436886]; linuron [PMID 33932781]; menadione [PMID 20044591]; nickel sulfate [PMID 18651567]; paracetamol [PMID 22230336]; pentanal [PMID 26079696]; procymidone [PMID 33932781]; raloxifene hydrochloride [PMID 14699072, 19059307].
MSMB is affected by silicon dioxide [PMID 25895662]; sodium arsenite [PMID 25879800, 28589171]; tamoxifen [PMID 19059307]; zearalenone [PMID 19371625].
MSMB is in a complex with AHR; RORA.